Organism: Prochlorococcus marinus str. MIT 9313
Source: RegPrecise 3
Regulator type: Transcription factor
Regulation mode: repressor (activator)
Size: 3 genes in 3 operons
Method: comparative genomics reconstruction; positions are relative to the first gene's start codon

Regulated operons:
- sufR. Site: CCTGATCTAAGGCAAC at -71 (score 3.9). Genes: sufR (PMT1607): Iron-sulfur cluster biogenesis regulator, DeoR family.
- SYNPCC7002_A0687. Site: TTTGAAACAATTCACC at 17 (score 3.7). Genes: SYNPCC7002_A0687 (PMT0719): Conserved hypothetical protein.
- SYNPCC7002_A0129. Site: AGTGATCAGAATGCCC at -222 (score 3.8). Genes: SYNPCC7002_A0129 (PMT0464): Transcription regulator, AbrB family.

Regulon: Crp regulon
Effector: Cyclic 3',5'-AMP
Regulator family: CRP
Regulator locus tag: PMT2151
Regulog: Crp - Cyanobacteria
